# regulatory NSL complex subunit 3
KEGG ortholog K16719
Symbol: KANSL3, RCD1

[Functional classification]
KEGG Orthology (KO) > Brite Hierarchies > Protein families: genetic information processing > Chromosome and associated proteins
Chromosome and associated proteins > Eukaryotic type > Histone modification proteins > HAT complexes > NSL complex
Chromosome and associated proteins > Eukaryotic type > Centrosome formation proteins > Centrosome duplication proteins > Centriole replication proteins

[Genes in model organisms]
Homo sapiens (human): KANSL3
Mus musculus (house mouse): Kansl3
Drosophila melanogaster (fruit fly): Rcd1
Rattus norvegicus (rat): Kansl3
Danio rerio (zebrafish): kansl3

[References]
Cai Y et al. Subunit composition and substrate specificity of a MOF-containing histone acetyltransferase distinct from the male-specific lethal (MSL) complex. J Biol Chem 285:4268-72 (2010) PMID:20018852
